Reaction: Asparaginyl-Phenylalanyl-Aspartate (MNXM744641) [side 1] = Asparaginyl-Phenylalanyl-Aspartate (MNXM744641) [side 2]
Mass and charge balanced. Transport between compartments.
Compounds:
- Asparaginyl-Phenylalanyl-Aspartate (MNXM744641; biggM:asnpheasp), C17H21N4O7, charge -1, SMILES NC(=O)C[C@@H](N)C(=O)N[C@@H](CC1=CC=CC=C1)C(=O)N[C@H](CC(=O)[O-])C(=O)O

The same reaction in each source database:
- BiGG: Asparaginyl-Phenylalanyl-Aspartate [model boundary] = Asparaginyl-Phenylalanyl-Aspartate [extracellular]

Names: Exchange of AsnPheAsp

Source identifiers: BiGG EX_asnpheasp_e
MetaNetX MNXR156707
